VAPA
Type: protein
Organism: Homo sapiens
Identifier: Q9P0L0
Protein name: Vesicle-associated membrane protein-associated protein A

Curated causal relations that act on it:
1. KCNB1 (Potassium voltage-gated channel subfamily B member 1) up-regulates the quantity of VAPA by relocalization.
  Evidence (PMID 29941597; Homo sapiens, HEK-293 cell): Confirmation that Kv2.1 and -2.2 bind VAPA and VAPB employed colocalization/redistribution, siRNA knockdown, and Förster resonance energy transfer (FRET)-based assays. As Kv2.1 accumulates on the surface it begins to bind ER VAPs and form the large and stable membrane junctions.
2. KCNB2 (Potassium voltage-gated channel subfamily B member 2) up-regulates the quantity of VAPA by relocalization.
  Evidence (PMID 29941597; Homo sapiens, HEK-293 cell): Confirmation that Kv2.1 and -2.2 bind VAPA and VAPB employed colocalization/redistribution, siRNA knockdown, and Förster resonance energy transfer (FRET)-based assays. As Kv2.1 accumulates on the surface it begins to bind ER VAPs and form the large and stable membrane junctions.